Pathway: hydrogen sulfide biosynthesis
Organism: Geobacter metallireducens (strain ATCC 53774 / DSM 7210 / GS-15)

Class: Sulfur metabolism

Sub-pathway: sulfite from sulfate
Step 1 of 3: Sulfate adenylyltransferase subunit 2, gene cysD (Gmet_2859), UniProt Q39RP7, EC 2.7.7.4
  sulfate + ATP + H(+) = adenosine 5'-phosphosulfate + diphosphate [RHEA:18133]
  Function: With CysN forms the ATP sulfurylase (ATPS) that catalyzes the adenylation of sulfate producing adenosine 5'-phosphosulfate (APS) and diphosphate, the first enzymatic step in sulfur assimilation pathway. APS synthesis involves the formation of a high-energy phosphoric-sulfuric acid anhydride bond driven by GTP hydrolysis by CysN coupled to ATP hydrolysis by CysD.
  Evidence for the pathway: by sequence model
